Text mining of the figure suggests these Homo sapiens genes: ATP8A2, IRF6, NFKB1, NLRP3, IL1A, IL1B, IL6, TNF, CASP1, CASP2, CASP4, CASP5, CASP6, CASP8, CASP9, CASP10, CASP12, CASP14, CASP3, CASP7, IKBKB, CHUK

Caption: Schematic diagram on the protective role of palmitoleate against inflammation and inflammasome activity. Palmitoleate blocks NF-κB p65 subunit nuclear translocation, thereby blocking LPS-mediated activation of NF-κB pathway and proinflammatory cytokine gene upregulation. Palmitoleate also blocks NLRP3 inflammasome-mediated cleavage of procaspase 1 and pro-IL-1β to active caspase 1 p10/p20 subunits and IL-1β, respectively, thereby preventing LPS and saturated free fatty acid–induced cellular death and inflammation. Further, palmitoleate also prevents LPS + palmitate (PA)-induced cellular MAPK and inflammatory responses. Illustration was made using BioRender. IL, interleukin; LPS, lipopolysaccharide; MAPK, mitogen-activated protein kinase; NLRP3, NACHT, LRR, and PYD domain–containing protein 3
Paper: Palmitoleate protects against lipopolysaccharide-induced inflammation and inflammasome activity. Prakash Kumar Sahoo, et al. J Lipid Res. 2024 Nov;65(11). PMC11585775, F8
Pathway figure: Schematic diagram on the protective role of palmitoleate against inflammation and inflammasome activity
